Organism: Homo sapiens
Source: HGNC, mainclass

Members (6):
1. CTNS, MPDU1, SLC66A1, SLC66A1LP, SLC66A2, SLC66A3

Category: Solute carrier family 66